Organism: Pseudomonas aeruginosa PAO1
Location: Cytoplasmic
General function: positive regulation of multi-organism process, positive regulation of secondary metabolite biosynthetic process, regulation of transcription, DNA-templated
Specific function: DNA binding, sequence-specific DNA binding transcription factor activity

Gene Ontology:
Function: DNA binding; sequence-specific DNA binding transcription factor activity
Process: positive regulation of multi-organism process; positive regulation of secondary metabolite biosynthetic process; regulation of transcription, DNA-templated

Protein: VqsR (vqsR, PA2591)